Relations of Homo sapiens SDE2 in Comparative Toxicogenomics Database, through Pathway Commons
Gene-to-gene relations here were derived automatically, often by joining two papers through a shared chemical. They need not mean that one gene acts on the other.

SDE2 has its state changed by OGA.
SDE2 is affected by 4,4'-sulfonyldiphenol [PMID 31601247]; Arsenic [PMID 18414638]; FR900359 [PMID 37730182]; Lactic Acid [PMID 30851411]; N(alpha)-methyl-L-tryptophan [PMID 31054353]; Silver [PMID 26014281]; acrylamide [PMID 32763439]; aflatoxin B1 [PMID 27153756]; aristolochic acid A [PMID 33212167]; benzo[a]pyrene [PMID 20064835]; bisphenol A [PMID 33376534]; butanal [PMID 26079696]; cisplatin [PMID 27392435]; cobalt dichloride [PMID 19320972]; copper(II) sulfate [PMID 19549813]; cyclosporin A [PMID 20106945, 25562108, 27989131]; dimethylarsinous acid [PMID 23487506]; doxorubicin [PMID 29803840]; elesclomol [PMID 18723479]; enzyme inhibitor [PMID 23301498]; leflunomide [PMID 28988120]; methyl methanesulfonate [PMID 23649840, 26011545]; nickel atom [PMID 23195993]; paracetamol [PMID 21420995]; silicon dioxide [PMID 25895662].
SDE2 is affected by sunitinib [PMID 31533062]; valproic acid [PMID 25979313].